Regulated entity: HIF1A
Type: protein
Organism: Homo sapiens
Identifier: Q16665
Protein name: Hypoxia-inducible factor 1-alpha

Curated causal relations that act on it:
1. EML4-ALK (fusion protein) stabilizes HIF1A (indirect).
  Evidence (PMID 27141364; Homo sapiens): EML4-ALK enhanced HIF-1α expression through increasing transcription and decreasing ubiquitination of HIF-1α.
2. Hypoxia (stimulus) up-regulates the activity of HIF1A.
  Evidence (PMID 11248550; Homo sapiens): The HIF-1α subunit is subjected to oxygen-dependent ubiquitination and proteasomal degradation that is mediated by the von Hippel-Lindau protein. Interaction of HIF-1α transactivation domains with coactivators is induced by hypoxia.
3. MAPK14 (Mitogen-activated protein kinase 14) up-regulates HIF1A (indirect).
  Evidence (PMID 17003045; Homo sapiens): The ring finger ubiquitin ligase siah2 controls the stability of various substrates involved in stress and hypoxia responses, including the phd3, which controls the stability of hif-1alpha. In the present study we determined the role of siah2 phosphorylation in the regulation of its activity toward phd3. We show that siah2 is subject to phosphorylation by p38 mapk, which increases siah2-mediated degradation of phd3.
4. P4HA1 (Prolyl 4-hydroxylase subunit alpha-1) up-regulates the activity of HIF1A (indirect).
  Evidence (PMID 31239153): P4HA1 regulates HIF1a activity in pancreatic cancer. P4HA1 can also increase HIF1a protein level in PDAC cells indicative of a positive feedback loop between P4HA1 and HIF1a.
5. PROX1 (Prospero homeobox protein 1) stabilizes HIF1A (indirect).
  Evidence (PMID 27476001; Homo sapiens): PROX1 is important to maintain HIF1α protein stability by inhibiting the proteasome activity after DAB2IP loss, since our immunoprecipitation data showed that knocking-down PROX1 could enhance the protein–protein interaction between HIF1α and ubiquitin in DAB2IP-deficient LAPC-4 and RWPE-1 KD cells. we found that knocking-down PROX1 could decrease HIF1α protein stability, because HIF1α protein degradation was significantly blocked by MG132 treatment in LAPC-4 and RWPE-1 KD cells
6. SIAH2 (E3 ubiquitin-protein ligase SIAH2) up-regulates HIF1A (indirect).
  Evidence (PMID 17003045; Homo sapiens): The ring finger ubiquitin ligase siah2 controls the stability of various substrates involved in stress and hypoxia responses, including the phd3, which controls the stability of hif-1alpha
7. mTORC1 (complex: MTOR, RPTOR, DEPTOR, AKT1S1, MLST8) up-regulates HIF1A (indirect).
  Evidence (PMID 20670887; Homo sapiens): Hif1alfa is the transcription factor downstream of mtorc1 in the control of glycolytic genes.
8. ARNT (Aryl hydrocarbon receptor nuclear translocator) up-regulates the activity of HIF1A by binding.
  Evidence (PMID 14764593): The functional transcription factor exists as a heterodimeric complex consisting of HIF-1alpha and the aryl hydrocarbon receptor nuclear translocator (ARNT). Association of HIF-1 with ARNT is required for its activity; however, no other role has been ascribed to this interaction.
9. CEP41 (Centrosomal protein of 41 kDa) up-regulates the activity of HIF1A by binding.
  Evidence (PMID 31885126; Homo sapiens, HEK-293 cell): We performed these assays in HEK 293T cells and observed CEP41 binds HIF1α under both normoxic and hypoxic conditions. Of note, we found hypoxia induces more expression of HIF1α and increases its binding to CEP41 (Fig 8B and C). Hence, these results suggest CEP41 modulates the activation of HIF1α via a physical interaction
10. KDM4C (Lysine-specific demethylase 4C) up-regulates the activity of HIF1A by binding.
  Evidence (PMID 29207681; Homo sapiens): In hypoxia, HIF-1α dimerizes with HIF-1β to form active HIF-1 complex. JMJD2C interacts with HIF-1α and promotes the transcriptional activation of HIF-1 targeting genes via demethylating di- and trimethylated H3K9.
11. 2-oxoglutarate(2-) (small molecule) up-regulates the activity of HIF1A by chemical activation.
  Evidence (PMID 20383689): HIF prolyl hydroxylase-3 mediates alpha-ketoglutarate-induced apoptosis and tumor suppression The hypoxia inducible factor (HIF) prolyl hydroxylases (PHDs) are enzymes that are functionally inactivated in hypoxia, as they use both oxygen and alpha-ketoglutarate as substrates to hydroxylate target prolyl residues.
12. SENP1 (Sentrin-specific protease 1) up-regulates HIF1A by desumoylation.
  Evidence (PMID 17981124; Homo sapiens): Sumo-specific protease 1 is essential for stabilization of hif1alpha during hypoxia / our results support a model in which sumoylated hif1_ is unstable but can be stabilized when sumo is removed by senp1
13. ATM (Serine-protein kinase ATM) up-regulates HIF1A by phosphorylation at Ser696 (NVLSVALsQRTTVPE).
  Evidence (PMID 21095582; Homo sapiens): Here we show that hypoxia results in ataxia telangiectasia mutated (atm)-dependent phosphorylation of hypoxia-inducible factor 1-alpha (hif-1_) on serine(696) and mediates downregulation of mtorc1 signaling. phosphorylation of hif-1_ by atm is required for its stability
14. CDK1 (Cyclin-dependent kinase 1) up-regulates the activity of HIF1A by phosphorylation at Ser668 (DTQSRTAsPNRAGKG).
  Evidence (PMID 24189531; Homo sapiens): In vitro kinase assays reveal that CDK1 directly phosphorylates HIF-1α at a previously unidentified regulatory site, Ser668. Overexpression of CDK1 and/or cyclin B1 is sufficient to stabilize HIF-1alpha under normoxic conditions, whereas inhibition of CDK1 enhances the proteasomal degradation of HIF-1alpha, reducing its half-life and steady-state levels.
15. CDK5 (Cyclin-dependent kinase 5) up-regulates the activity of HIF1A by phosphorylation at Ser687 (TEKSHPRsPNVLSVA).
  Evidence (PMID 27027353; Homo sapiens): In conclusion, we obtained compelling evidence that CDK5 directly stabilizes the transcription factor hypoxia inducible factor-1α by phosphorylation, and thus promotes the formation of blood vessels. Mass spectrometry and site directed mutagenesis revealed a stabilizing phosphorylation of HIF-1α at Ser687 by CDK5.
16. ERK1/2 (protein family: MAPK3, MAPK1) up-regulates HIF1A by phosphorylation.
  Evidence (PMID 18519666; Homo sapiens, HeLa cell; inferred from 70% family members): We show that at least two different nuclear protein kinases, one of them identified as p42/p44 mapk, can modify hif-1_. Analysis of in vitro phosphorylated hif-1_ by mass spectroscopy revealed residues ser-641 and ser-643 as possible mapk phosphorylation sites these data suggest that phosphorylation of ser-641/643 by mapk promotes the nuclear accumulation and transcriptional activity of hif-1_
17. Gbeta (protein family: GNB5, GNB3, GNB1, GNB2, GNB4) up-regulates HIF1A by phosphorylation.
  Evidence (PMID 18519666; Homo sapiens, HeLa cell; inferred from 70% family members): We show that at least two different nuclear protein kinases, one of them identified as p42/p44 mapk, can modify hif-1_. Analysis of in vitro phosphorylated hif-1_ by mass spectroscopy revealed residues ser-641 and ser-643 as possible mapk phosphorylation sites these data suggest that phosphorylation of ser-641/643 by mapk promotes the nuclear accumulation and transcriptional activity of hif-1_
18. MAPK1 (Mitogen-activated protein kinase 1) up-regulates HIF1A by phosphorylation at Ser643 (KILIASPsPTHIHKE), Ser641 (DIKILIAsPSPTHIH).
  Evidence (PMID 18519666; Homo sapiens, HeLa cell): We show that at least two different nuclear protein kinases, one of them identified as p42/p44 mapk, can modify hif-1_. Analysis of in vitro phosphorylated hif-1_ by mass spectroscopy revealed residues ser-641 and ser-643 as possible mapk phosphorylation sites these data suggest that phosphorylation of ser-641/643 by mapk promotes the nuclear accumulation and transcriptional activity of hif-1_
19. MAPK3 (Mitogen-activated protein kinase 3) up-regulates HIF1A by phosphorylation at Ser643 (KILIASPsPTHIHKE), Ser641 (DIKILIAsPSPTHIH).
  Evidence (PMID 18519666; Homo sapiens, HeLa cell): We show that at least two different nuclear protein kinases, one of them identified as p42/p44 mapk, can modify hif-1_. Analysis of in vitro phosphorylated hif-1_ by mass spectroscopy revealed residues ser-641 and ser-643 as possible mapk phosphorylation sites these data suggest that phosphorylation of ser-641/643 by mapk promotes the nuclear accumulation and transcriptional activity of hif-1_
20. PIM1 (Serine/threonine-protein kinase pim-1) stabilizes HIF1A by phosphorylation at Thr455 (LAMSPLPtAETPKPL).
  Evidence (PMID 34211090; Homo sapiens, HEK-293T cell): PIM1 kinase directly phosphorylates HIF-1α at threonine 455, a previously uncharacterized site within its oxygen-dependent degradation domain. This phosphorylation event disrupts the ability of prolyl hydroxylases to bind and hydroxylate HIF-1α, interrupting its canonical degradation pathway and promoting constitutive transcription of HIF-1 target genes.
21. NOTCH1 (Neurogenic locus notch homolog protein 1) up-regulates the activity of HIF1A by relocalization.
  Evidence (PMID 16256737; Homo sapiens, neuron): The notch intracellular domain interacts with hif-1alpha and hif-1alpha is recruited to notch-responsive promoters upon notch activation under hypoxic conditions.
22. RWDD3 (RWD domain-containing protein 3) up-regulates HIF1A by sumoylation.
  Evidence (PMID 17956732; Homo sapiens): Rsume,_a small_rwd-containing protein, enhances sumo conjugation and stabilizes hif-1alpha during hypoxia
23. EML4-ALK (fusion protein) increases the expression of HIF1A by transcriptional regulation (indirect).
  Evidence (PMID 27141364; Homo sapiens): EML4-ALK enhanced HIF-1α expression through increasing transcription and decreasing ubiquitination of HIF-1α.
24. RBPJ/NOTCH (complex: NOTCH1, RBPJ, NOTCH) increases the expression of HIF1A by transcriptional regulation.
  Evidence (PMID 19808903; Homo sapiens, HeLa cell): We report a Notch signal-induced pathway that leads to transcriptional activation of HIF1-alpha gene.
25. XIAP (E3 ubiquitin-protein ligase XIAP) up-regulates the activity of HIF1A by ubiquitination.
  Evidence (PMID 28666324; Homo sapiens): HIF1alpha is ubiquitinated by XIAP. Lys 63 -linked ubiquitination of HIF1alpha by XIAP is dependent on the activity of E2 ubiquitin conjugating enzyme Ubc13. We find that XIAP and Ubc13 dependent Lys 63 -linked polyubiquitination promotes HIF1alpha nuclear retention leading to an increase in the expression of HIF1 responsive genes. The data indicate that XIAP promotes the formation of the non-degradative Lys63-linked ubiquitin chains onto hypoxia inducible factor1α, but does not affect the formation of Lys48-linked chains.
26. ATP6AP1 (V-type proton ATPase subunit S1) destabilizes HIF1A (indirect).
  Evidence (PMID 28296633; Homo sapiens): Depletion or inhibition of the V-ATPase stabilises HIF1α in aerobic conditions.
27. DAB2IP (Disabled homolog 2-interacting protein) destabilizes HIF1A (indirect).
  Evidence (PMID 27476001; Homo sapiens): DAB2IP destabilizes HIF1α protein to inhibit EMT in PCa cells. DAB2IP may destabilize HIF1α protein in PCa cells via an ubiquitin-proteasome system.
28. NatA (complex: NAA10, NAA15) destabilizes HIF1A by acetylation.
  Evidence (PMID 12464182; Homo sapiens, HT-1080 cell): In this report, we reveal an important function for ARD1 in mammalian cells as a protein acetyltransferase by direct binding to HIF-1alpha to regulate its stability. We present further evidence showing that ARD1-mediated acetylation enhances interaction of HIF-1alpha with pVHL and HIF-1alpha ubiquitination, suggesting that the acetylation of HIF-1alpha by ARD1 is critical to proteasomal degradation.
29. FBP1 (Fructose-1,6-bisphosphatase 1) down-regulates the activity of HIF1A by binding.
  Evidence (PMID 30616754; Homo sapiens): FBP1, but not FBP2, suppresses HIF-1a activity by directly binding to its inhibitory domain.
30. EGLN1 (Egl nine homolog 1) destabilizes HIF1A by hydroxylation.
  Evidence (PMID 32755251; Homo sapiens, HeLa cell): Hypoxia-inducible factor-1 (HIF-1) is a key regulator of erythropoiesis. In this article, we report 3 novel mutations, P378S, A385T, and G206C, on the EGLN1 gene encoding the negative HIF-1α regulator prolyl hydroxylase domain-2 (PHD2) in 3 patients with isolated erythrocytosis. These mutations impair PHD2 protein stability and partially reduce PHD2 activity, leading to increased HIF-1α protein levels in cultured cells. Oxygen-dependent hydroxylation by the prolyl hydroxylase domain-2 (PHD2) protein marks HIF-1alpha for ubiquitination by the von Hippel Lindau (VHL) tumor suppressor protein, leading to proteasomal degradation
31. EGLN2 (Prolyl hydroxylase EGLN2) destabilizes HIF1A by hydroxylation.
  Evidence (PMID 24990963; Homo sapiens): There are three EglN family members in humans and mice (EglN1, EglN2, and EglN3). Their enzymatic activity requires oxygen, ascorbic acid, iron, and α-ketoglutarate (α-KG). Under hypoxic conditions, EglNs lose their activity and fail to hydroxylate HIFα, which leads to HIFα stabilization
32. EGLN3 (Prolyl hydroxylase EGLN3) destabilizes HIF1A by hydroxylation.
  Evidence (PMID 24990963; Homo sapiens): There are three EglN family members in humans and mice (EglN1, EglN2, and EglN3). Their enzymatic activity requires oxygen, ascorbic acid, iron, and α-ketoglutarate (α-KG). Under hypoxic conditions, EglNs lose their activity and fail to hydroxylate HIFα, which leads to HIFα stabilization
33. CSNK1D (Casein kinase I isoform delta) down-regulates HIF1A by phosphorylation at Ser247 (KTFLSRHsLDMKFSY).
  Evidence (PMID 20699359; Homo sapiens): In this work, we investigate the phosphorylation of the n-terminal heterodimerization (pas) domain of hif-1alpha and identify ser247 as a major site of in vitro modification by casein kinase 1delta (ck1delta). Mutation of this site to alanine, surprisingly, enhanced the transcriptional activity of hif-1alpha
34. GSK3B (Glycogen synthase kinase-3 beta) down-regulates the activity of HIF1A by phosphorylation at Ser551 (TEAKNPFsTQDTDLD).
  Evidence (PMID 23210979; Homo sapiens): Glycogen synthase kinase 3 β (GSK3β) phosphorylates HIF-1α at three serine residues (Ser-551, Ser-555, and Ser-589) located within its oxygen-dependent degradation domain (ODDD) [12] (Figure 5). Phosphorylation at these residues by GSK3β enhances HIF-1α degradation in a pVHL-independent manner, resulting in suppression of the HIF-1 activity [12,13]. Phosphorylation at these residues by GSK3beta enhances HIF-1alpha degradation in a pVHL independent manner, resulting in suppression of the HIF-1 activity , ].
35. PLK3 (Serine/threonine-protein kinase PLK3) down-regulates HIF1A by phosphorylation at Ser657 (ETTSATSsPYRDTQS), Ser576 (DDDFQLRsFDQLSPL).
  Evidence (PMID 18519666; Homo sapiens, HeLa cell): Polo-like kinase 3 functions as a tumor suppressor and is a negative regulator of hypoxia-inducible factor-1 alpha under hypoxic conditionsplk3 can potentially inhibit hif-1_ by physical interaction and direct phosphorylation
36. HIF3A (Hypoxia-inducible factor 3-alpha) represses the expression of HIF1A by transcriptional regulation.
  Evidence (PMID 21479871; Homo sapiens, HEP-3B cell): None of the long HIF-3α variants was capable of efficient induction of an HRE reporter in overexpression experiments, but instead inhibited the transcriptional activation of the reporter by HIF-1 and HIF-2.
37. MDM2 (E3 ubiquitin-protein ligase Mdm2) destabilizes HIF1A by ubiquitination.
  Evidence (PMID 10640274; Homo sapiens, HCT-116 cell): We find that p53 promotes Mdm2-mediated ubiquitination and proteasomal degradation of the HIF-1alpha subunit of hypoxia-inducible factor 1 (HIF-1), a heterodimeric transcription factor that regulates cellular energy metabolism and angiogenesis in response to oxygen deprivation.
38. PRKN (E3 ubiquitin-protein ligase parkin) destabilizes HIF1A by ubiquitination at Lys477 (LNQEVALkLEPNPES).
  Evidence (PMID 29180628; Homo sapiens): These results indicate that Parkin inhibits HIF-1alpha transcriptional activity. Ubiquitination of HIF-1alpha at lysine 477 by Parkin.
39. RNF7 (RING-box protein 2) down-regulates the activity of HIF1A by ubiquitination.
  Evidence (PMID 23136067; Homo sapiens): SAG (Sensitive to Apoptosis Gene), also known as RBX2 (RING box protein 2), ROC2 (Regulator of Cullins 2), or RNF7 (RING Finger Protein 7), was originally cloned in our laboratory as a redox inducible antioxidant protein and later characterized as the second member of the RBX/ROC RING component of the SCF (SKP1-CUL-F-box Proteins) E3 ubiquitin ligase. by forming a complex with other components of the SCF E3 ligase, SAG promotes ubiquitination and degradation of a number of protein substrates, including c-JUN, DEPTOR, HIF-1α, IκBα, NF1, NOXA, p27, and procaspase-3, thus regulating various signaling pathways and biological processes.
40. STUB1 (E3 ubiquitin-protein ligase CHIP) destabilizes HIF1A by ubiquitination.
  Evidence (PMID 19940151; Homo sapiens, HEK-293 cell): the ubiquitin ligase activity of CHIP regulates HIF-1α degradation.
41. CSNK2A1 (Casein kinase II subunit alpha) acts, with unknown effect, on HIF1A by phosphorylation at Thr796 (ESGLPQLtSYDCEVN).
  Evidence (PMID 17382325; in vitro): These results implied that only Thr-796 was phosphorylated CK2.